Brief conclusion of miR-27a in regulating cell signal pathways Panel gray, miR-27a can regulate Ras/MAPK/ERK pathway to active key gene such as c-myc
MicroRNA-27a (miR-27a) in Solid Tumors: A Review Based on Mechanisms and Clinical Observations. Jingcheng Zhang, et al. Front Oncol. 2019;9:893. PMC6751266, F2

A brief conclusion of miR-27a in regulating cell signal pathways Panel gray, miR-27a can regulate Ras/MAPK/ERK pathway to active key gene such as c-myc. JNK and P38, which pay important role as a downstream of TGF-13 signal pathway, are also involved in Ras/MAPK cascade pathway. c-myc is also plays an important role in this progress. Panel green, miR-27a can regulate AKT pathway to keep the activation of survival signal of tumor cells. Several key enzymes in AKT pathway such as PI3K, GSK3J3, and FOXO1 are reported as a direct target of miR-27a. Panel yellow, miR-27a can decrease SMAD2 and SMAD4 mRNA and protein levels to regulate TGF-I3 signal pathway. Panel blue, by depressing TMEM170B and SFRP1, miR-27a leads to aberrant activation of Wnt/J3-catenin pathway to promote the proliferation and survival of cancer cells.

Candidate Homo sapiens genes, from OCR of the figure and alias matching: CTNNB1, EGF, GSK3B, SMAD2, SMAD3, FBXW7, SMAD4, PHLPP2, SMAD6, FOXO1
